Regulated entity: RIT1
Type: protein
Organism: Homo sapiens
Identifier: Q92963
Protein name: GTP-binding protein Rit1

Curated causal relations that act on it:
- AFDN (Afadin) up-regulates the activity of RIT1 by binding.
  Evidence (PMID 10545207; Homo sapiens): Rit and Rin were found to interact with the known Ras binding proteins RalGDS, Rlf, and AF-6/Canoe. These interactions were GTP and effector domain dependent and suggest that RalGDS, Rlf, and AF-6 are Rit and Rin effectors.
- RALGDS (Ral guanine nucleotide dissociation stimulator) up-regulates the activity of RIT1 by binding.
  Evidence (PMID 10545207; Homo sapiens): Rit and Rin were found to interact with the known Ras binding proteins RalGDS, Rlf, and AF-6/Canoe. These interactions were GTP and effector domain dependent and suggest that RalGDS, Rlf, and AF-6 are Rit and Rin effectors.
- RLF (Zinc finger protein Rlf) up-regulates the activity of RIT1 by binding.
  Evidence (PMID 10545207; Homo sapiens): Rit and Rin were found to interact with the known Ras binding proteins RalGDS, Rlf, and AF-6/Canoe. These interactions were GTP and effector domain dependent and suggest that RalGDS, Rlf, and AF-6 are Rit and Rin effectors.